A lipid-related gene of Macaca mulatta (LIPID MAPS Proteome Database).

Summary: expression of the human homolog is associated with increased cell proliferation and decreased apoptosis and may play a role in ovarian cancer progression [RGD, Feb 2006]

Together, these records describe Pik3ca, phosphatidylinositol-4,5-bisphosphate 3-kinase, catalytic subunit alpha (Macaca mulatta).